Pathway figure: Mechanisms by which 12/15-LO may regulate ICSBP
Paper: Identification of 12/15-lipoxygenase as a suppressor of myeloproliferative disease. Melissa Kristine Middleton, et al. J Exp Med. 2006 Oct 30;203(11):2529-2540. PMC2118138, Figure 10

Caption: Potential mechanisms by which 12/15-LO may regulate ICSBP. Absence of 12/15-LO leads to increased PI3-K pathway activation, possibly via loss of inhibition of activators such as PDK1 or gain of activity of PTEN. PI3-K–dependent phosphorylation of ICSBP may reduce nuclear levels by diminished nuclear translocation, increased nuclear turnover, or both.
